cct2 (ZFIN:ZDB-GENE-020419-6)
Organism: Danio rerio
Type: Gene Ontology causal activity model

Annotated activities:
- cct2 acts causally upstream of or within melanosome transport [PMID 20080638]
- cct2 acts causally upstream of or within Kupffer's vesicle development [PMID 20080638]